Reaction: H2O + alpha-N-Succinyl-Ala-Ala-Phe-4-nitroanilide <-> 4-Nitroaniline + alpha-N-Succinyl-Ala-Ala-Phe (SABIO-RK)

Bos taurus: Serine endopeptidases (EC 3.4.21), BDMD1 (P80219). Source: Duodenase, a new serine protease of unusual specificity from bovine duodenal mucosa. Purification and properties (PMID 7867648).
  - H2O + alpha-N-Succinyl-Ala-Ala-Phe-4-nitroanilide => alpha-N-Succinyl-Ala-Ala-Phe + 4-Nitroaniline; tissue duodenum mucosa; rate law Michaelis-Menten; pH 8, 37 °C; concentration(unknown compound) 7e-08 to 3e-07 M, kcat/Km(alpha-N-Succinyl-Ala-Ala-Phe-4-nitroanilide) 75 M^-1 s^-1, Km(alpha-N-Succinyl-Ala-Ala-Phe-4-nitroanilide) 0.0008 M, kcat 0.06 s^-1